References for The Pore-forming Stonustoxin (Stonustoxin) Family (TC 1.C.125)

Borges, M.H., F. Andrich, P.H. Lemos, T.G. Soares, T.N. Menezes, F.V. Campos, L.X. Neves, W. Castro-Borges, and S.G. Figueiredo. (2018). Combined proteomic and functional analysis reveals rich sources of protein diversity in skin mucus and venom from the Scorpaena plumieri fish. J Proteomics 187: 200-211.
Chen, D., R.M. Kini, R. Yuen, and H.E. Khoo. (1997). Haemolytic activity of stonustoxin from stonefish (Synanceja horrida) venom: pore formation and the role of cationic amino acid residues. Biochem. J. 325(Pt3): 685-691.
Low, K.S., M.C. Gwee, R. Yuen, P. Gopalakrishnakone, and H.E. Khoo. (1994). Stonustoxin: effects on neuromuscular function in vitro and in vivo. Toxicon 32: 573-581.
Poh, C.H., R. Yuen, H.E. Khoo, M. Chung, M. Gwee, and P. Gopalakrishnakone. (1991). Purification and partial characterization of stonustoxin (lethal factor) from Synanceja horrida venom. Comp Biochem Physiol B 99: 793-798.